An enzyme

## Reaction
  S-adenosyl-L-methionine + guanine9 in tRNA = S-adenosyl-L-homocysteine + N1-methylguanine9 in tRNA

## Substrates
  S-adenosyl-L-methionine; guanine9 in tRNA

## Products
  S-adenosyl-L-homocysteine; N1-methylguanine9 in tRNA

This enzyme is tRNA (guanine9-N1)-methyltransferase.
EC 2.1.1.221
Class: Transferases > Transferring one-carbon groups > Methyltransferases
Systematic name: S-adenosyl-L-methionine:tRNA (guanine9-N1)-methyltransferase
Also called: Trm10p (ambiguous); tRNA(m1G9/m1A9)-methyltransferase; tRNA(m1G9/m1A9)MTase; tRNA (guanine-N(1)-)-methyltransferase; tRNA m1G9-methyltransferase; tRNA m1G9 MTase

## Comment
  The enzyme from Saccharomyces cerevisiae specifically methylates guanine9 [1,2]. The bifunctional enzyme from Thermococcus kodakaraensis also catalyses the methylation of adenine9 in tRNA (cf. EC 2.1.1.218, tRNA (adenine9-N1)-methyltransferase) [1].

## Orthologs
  tRNA (guanine9-N1)-methyltransferase (TRMT10, TRM10, K15445): human TRMT10B, TRMT10A; budding yeast TRM10; Arabidopsis TRM10
  tRNA (adenine9-N1/guanine9-N1)-methyltransferase (trm10, K15566)

## History
  EC 2.1.1.221 created 2011 (EC 2.1.1.31 created 1971, part transferred 2011 to EC 2.1.1.221)

## References
  Kempenaers M et al. New archaeal methyltransferases forming 1-methyladenosine or 1-methyladenosine and 1-methylguanosine at position 9 of tRNA. Nucleic Acids Res 38:6533-43 (2010) PMID:20525789
  Jackman JE et al. Identification of the yeast gene encoding the tRNA m1G methyltransferase responsible for modification at position 9. RNA 9:574-85 (2003) PMID:12702816
